Data on one enzyme class from the literature (BRENDA) (part 1 of 4)

Cisek, L.J.; Corden, J.L. Purification of protein kinases that phosphorylate the repetitive carboxyl-terminal domain of eukaryotic RNA polymerase II (1991), Methods Enzymol., 200, 301-325.
Organisms: Homo sapiens, Mus musculus, Triticum aestivum, Saccharomyces cerevisiae
Natural substrates and products: ATP + [DNA-directed eukaryotic RNA polymerase II subunit IIa] -> ADP + phospho-[DNA-directed RNA polymerase II subunit IIa] (presumably obligate part of transcription process) [Mus musculus, Homo sapiens, Saccharomyces cerevisiae, Triticum aestivum]
Substrates and products: ATP + hepta-six peptide -> ADP + phosphorylated hepta-six peptide [Mus musculus]; ATP + histone H1 -> ADP + phosphohistone H1 [Mus musculus]; ATP + L-Arg-hepta peptide -> ADP + phosphorylated L-Arg-hepta peptide [Mus musculus]; ATP + synthetic peptides -> ADP + ? [Homo sapiens, Triticum aestivum]; ATP + synthetic peptides -> ADP + ? (hepta-six or Arg-hepta) [Mus musculus]; ATP + [DNA-directed eukaryotic RNA polymerase II subunit IIa] -> ADP + phospho-[DNA-directed RNA polymerase II subunit IIa] (no substrates are dTTP and AMP-PNP) [Mus musculus]; ATP + [DNA-directed eukaryotic RNA polymerase II subunit IIa] -> ADP + phospho-[DNA-directed RNA polymerase II subunit IIa] (phosphorylates predominantly Ser-residues) [Homo sapiens, Saccharomyces cerevisiae, Triticum aestivum]; ATP + [DNA-directed eukaryotic RNA polymerase II subunit IIa] -> ADP + phospho-[DNA-directed RNA polymerase II subunit IIa] (no substrates are CTP and UTP) [Mus musculus, Triticum aestivum]; GTP + [DNA-directed eukaryotic RNA polymerase II subunit IIa] -> GDP + ? [Mus musculus]
Cofactors: no activation by cyclic nucleotides, phospholipids [Mus musculus]
Metals and ions: Mg2+ (requirement) [Mus musculus, Homo sapiens, Saccharomyces cerevisiae, Triticum aestivum]; Mg2+ (10 mM) [Mus musculus, Homo sapiens]; Mn2+ (activation) [Mus musculus, Triticum aestivum]; no activation by Ca2+ [Mus musculus, Saccharomyces cerevisiae, Triticum aestivum]; no activation by Cu2+ and Zn2+ [Mus musculus]
Inhibitors (-): 5,6-dichloro-1-beta-D-ribofuranosylbenzimidazole (nucleotide analog) [Homo sapiens, Mus musculus]; High salt concentrations (above 250 mM) [Mus musculus]
KM: 0.03 mM for ATP [Homo sapiens]; 0.03 mM for ATP (30°C, pH 7.9) [Mus musculus]; 0.18 mM for GTP (30°C, pH 7.9) [Mus musculus]; 0.189 mM for hepta-six peptide (30°C, pH 7.9) [Mus musculus]; 0.2 mM for hepta-six peptide (30°C, pH 7.9) [Mus musculus]; 0.212 mM for L-Arg-hepta peptide (30°C, pH 7.9) [Mus musculus]; 0.243 mM for L-Arg-hepta peptide (30°C, pH 7.9) [Mus musculus]
Specific activity: 1.238 µmol/min/mg (after second phenyl-superose chromatography) [Mus musculus]
Source tissue: cell culture [Mus musculus, Homo sapiens, Saccharomyces cerevisiae]; Ehrlich ascites carcinoma cell [Mus musculus]; germ [Triticum aestivum]; HeLa cell [Homo sapiens]
Subunits: enzymes from mouse consist of 2 components each: cdc2/p58: a cdc2 kinase (p34) and a p58 subunit, cdc2/p62: a cdc2 kinase and a p62 subunit (cyclin B), the latter is also called M phase-specific histone H1 kinase [Mus musculus]
pH optimum: 7-8.2 [Mus musculus]
Stability: purified mouse enzymes are rather unstable with a half-life of several days, bovine serum albumin does not stabilize [Mus musculus]
Purification: two kinases: cdc2/p58 and cdc2/p62 [Mus musculus]

Lee, J.M.; Greenleaf, A.L. A protein kinase that phosphorylates the C-terminal repeat domain of the largest subunit of RNA polymerase II (1989), Proc. Natl. Acad. Sci. USA, 86, 3624-3628.
Organisms: Drosophila sp. (in: flies), Drosophila sp. (in: flies) Kc, Homo sapiens, Saccharomyces cerevisiae
Natural substrates and products: ATP + [DNA-directed eukaryotic RNA polymerase II subunit IIa] -> ADP + phospho-[DNA-directed RNA polymerase II subunit IIa] [Drosophila sp. (in: flies), Homo sapiens, Saccharomyces cerevisiae, Drosophila sp. (in: flies) Kc]
Substrates and products: ATP + CTD-containing fusion protein -> ADP + phosphorylated CTD-containing fusion protein [Saccharomyces cerevisiae]; ATP + CTD-containing fusion proteins -> ADP + ? [Homo sapiens, Saccharomyces cerevisiae]; ATP + [DNA-directed eukaryotic RNA polymerase II subunit IIa] -> ADP + phospho-[DNA-directed RNA polymerase II subunit IIa] (no substrate is phosvitin) [Saccharomyces cerevisiae]; ATP + [DNA-directed eukaryotic RNA polymerase II subunit IIa] -> ADP + phospho-[DNA-directed RNA polymerase II subunit IIa] (phosphorylates not Tyr-residues) [Drosophila sp. (in: flies), Homo sapiens, Saccharomyces cerevisiae, Drosophila sp. (in: flies) Kc]; ATP + [DNA-directed eukaryotic RNA polymerase II subunit IIa] -> ADP + phospho-[DNA-directed RNA polymerase II subunit IIa] (phosphorylates to a lesser extent Thr-residues) [Drosophila sp. (in: flies), Saccharomyces cerevisiae, Drosophila sp. (in: flies) Kc]; ATP + [DNA-directed eukaryotic RNA polymerase II subunit IIa] -> ADP + phospho-[DNA-directed RNA polymerase II subunit IIa] (kinase CTDK2 phosphorylates to a lesser extent Thr-residues) [Homo sapiens]; ATP + [DNA-directed eukaryotic RNA polymerase II subunit IIa] -> ADP + phospho-[DNA-directed RNA polymerase II subunit IIa] (phosphorylates predominantly Ser-residues) [Drosophila sp. (in: flies), Homo sapiens, Saccharomyces cerevisiae, Drosophila sp. (in: flies) Kc]
Cofactors: no activation by cAMP [Saccharomyces cerevisiae]; no activation by calmodulin and cGMP [Saccharomyces cerevisiae]
Metals and ions: Mg2+ (requirement) [Drosophila sp. (in: flies), Homo sapiens, Saccharomyces cerevisiae]; Mg2+ (above 1 mM) [Saccharomyces cerevisiae]; no activation by Ca2+ [Saccharomyces cerevisiae]
KM: 0.00022 mM for CTD-containing fusion protein (room temperature, pH 7.8) [Saccharomyces cerevisiae]; 0.027 mM for ATP (room temperature, pH 7.8) [Saccharomyces cerevisiae]
Specific activity: 65040 µmol/min/mg (after purification with Mono S column) [Saccharomyces cerevisiae]
Localisation: nucleus [Drosophila sp. (in: flies), Homo sapiens, Saccharomyces cerevisiae]
Source tissue: cell culture [Homo sapiens, Saccharomyces cerevisiae]; HeLa cell [Homo sapiens]
Subunits: trimer (tentatively alphabetagamma, 1 * 58000 + 1 * 38000 + 1 * 32000, SDS-PAGE) [Saccharomyces cerevisiae]
Molecular weight: 32000 Da (tentatively alphabetagamma, 1 * 58000 + 1 * 38000 + 1 * 32000, SDS-PAGE) [Saccharomyces cerevisiae]; 38000 Da (tentatively alphabetagamma, 1 * 58000 + 1 * 38000 + 1 * 32000, SDS-PAGE) [Saccharomyces cerevisiae]; 58000 Da (tentatively alphabetagamma, 1 * 58000 + 1 * 38000 + 1 * 32000, SDS-PAGE) [Saccharomyces cerevisiae]; 120000 Da (glycerol density gradient centrifugation) [Saccharomyces cerevisiae]
Purification: partial [Saccharomyces cerevisiae]

Stevens, A.; Maupin, M.K. 5,6-Dichloro-1-beta-D-ribofuranosylbenzimidazole inhibits a HeLa protein kinase that phosphorylates an RNA polymerase II-derived peptide (1989), Biochem. Biophys. Res. Commun., 159, 508-515.
Organisms: Homo sapiens
Natural substrates and products: ATP + [DNA-directed eukaryotic RNA polymerase II subunit IIa] -> ADP + phospho-[DNA-directed RNA polymerase II subunit IIa]
Substrates and products: ATP + synthetic peptide -> ADP + phosphorylated synthetic peptide; ATP + synthetic peptides -> ADP + ? (e.g. Lys-(Tyr-Ser-Pro-Thr-Ser-Pro-Ser)4); ATP + [DNA-directed eukaryotic RNA polymerase II subunit IIa] -> ADP + phospho-[DNA-directed RNA polymerase II subunit IIa] (phosphorylates predominantly Ser-residues)
Metals and ions: Mg2+ (requirement); Mg2+ (10 mM)
Inhibitors (-): 5,6-dichloro-1-beta-D-ribofuranosylbenzimidazole (nucleotide analog); no inhibition by EGTA
KM: 0.03 mM for ATP (27°C, pH 7.5); 0.15 mM for Synthetic peptide (27°C, pH 7.5)
Source tissue: cell culture; HeLa cell
pH optimum: 7.5-8
Temperature optimum: 27-28 °C
Purification: partial

Feuerstein, N. Phosphorylation of numatrin and other nuclear proteins by cdc2 containing CTD kinase cdc2/p58 (1991), J. Biol. Chem., 266, 16200-16206.
Organisms: Mus musculus
Natural substrates and products: ATP + [DNA-directed eukaryotic RNA polymerase II subunit IIa] -> ADP + phospho-[DNA-directed RNA polymerase II subunit IIa]
Substrates and products: ATP + chicken myosin regulatory light-chain -> ADP + chicken myosin regulatory light-chain phosphate; ATP + histone H1 -> ADP + phosphohistone H1; ATP + numatrin -> ADP + phosphonumatrin (and other nuclear proteins)
Source tissue: cell culture; Ehrlich ascites carcinoma cell
Subunits: enzymes from mouse consist of 2 components each: cdc2/p58: a cdc2 kinase (p34) and a p58 subunit, cdc2/p62: a cdc2 kinase and a p62 subunit (cyclin B), the latter is also called M phase-specific histone H1 kinase

Payne, J.M.; Dahmus, M.E. Partial purification and characterization of two distinct protein kinases that differentially phosphorylate the carboxyl-terminal domain of RNA polymerase subunit IIa (1993), J. Biol. Chem., 268, 80-87.
Organisms: Homo sapiens
Natural substrates and products: ATP + [DNA-directed eukaryotic RNA polymerase II subunit IIa] -> ADP + phospho-[DNA-directed RNA polymerase II subunit IIa]
Substrates and products: ATP + casein -> ADP + phosphocasein (phosphorylated at about 30% the rate of RNA-polymerase II subunit); ATP + [DNA-directed eukaryotic RNA polymerase II subunit IIa] -> ADP + phospho-[DNA-directed RNA polymerase II subunit IIa] (kinase CTDK1: 33 mol phosphate per mol IIA-subunit); ATP + [DNA-directed eukaryotic RNA polymerase II subunit IIa] -> ADP + phospho-[DNA-directed RNA polymerase II subunit IIa] (kinase CTDK1 almost exclusively phosphorylates Ser-residues); ATP + [DNA-directed eukaryotic RNA polymerase II subunit IIa] -> ADP + phospho-[DNA-directed RNA polymerase II subunit IIa] (kinase CTDK2: 40-50 mol phosphate per mol IIA-subunit, i.e. 1 phosphate per heptapeptide repeat); ATP + [DNA-directed eukaryotic RNA polymerase II subunit IIa] -> ADP + phospho-[DNA-directed RNA polymerase II subunit IIa] (phosphorylates predominantly Ser-residues); dATP + [DNA-directed eukaryotic RNA polymerase II subunit IIa] -> dADP + ?; GTP + [DNA-directed eukaryotic RNA polymerase II subunit IIa] -> GDP + ? (kinase CTDK1, not kinase CTDK2)
KM: 0.03 mM for ATP (30°C, pH 7.9, kinase CTDK1); 0.06 mM for ATP (30°C, pH 7.9, kinase CTDK2)
Source tissue: cell culture; HeLa cell
Purification: partial; two kinases: CDTK1 and CDTK2

Dvir, A.; Stein, L.Y.; Calore, B.L.; Dynan, W.S. Purification and characterization of a template-associated protein kinase that phosphorylates RNA polymerase II (1993), J. Biol. Chem., 268, 10440-10447.
Organisms: Homo sapiens
Natural substrates and products: ATP + [DNA-directed eukaryotic RNA polymerase II subunit IIa] -> ADP + phospho-[DNA-directed RNA polymerase II subunit IIa]
Substrates and products: ATP + CTD-containing fusion proteins -> ADP + ? (e.g. GAL4-CTD (formerly GC147) or HSP 90); ATP + [DNA-directed eukaryotic RNA polymerase II subunit IIa] -> ADP + phospho-[DNA-directed RNA polymerase II subunit IIa] (phosphorylates not Tyr-residues); ATP + [DNA-directed eukaryotic RNA polymerase II subunit IIa] -> ADP + phospho-[DNA-directed RNA polymerase II subunit IIa] (phosphorylates Ser- and Thr-residues equally); GTP + [DNA-directed eukaryotic RNA polymerase II subunit IIa] -> GDP + ? (poor substrate); human enzyme consists of 2 components: component A bears the active site and is capable of DNA-independent autophosphorylation, component B stimulates component A and is phosphorylated only in the presence of DNA
Activators (+): DNA (activation)
Localisation: nucleus
Source tissue: cell culture; HeLa cell
Subunits: dimer (1 * 67000 + 1 * 83000, component B, SDS-PAGE)
Molecular weight: 67000 Da (1 * 67000 + 1 * 83000, component B, SDS-PAGE); 83000 Da (1 * 67000 + 1 * 83000, component B, SDS-PAGE); 180000 Da (gel filtration, enzyme component B); 340000 Da (gel filtration, enzyme component A)
Storage: -70°C, glycerol, 20% v/v
Purification: two components: A and B

Guilfoyle, T.J. A protein kinase from wheat germ that phosphorylates the largest subunit of RNA polymerase II (1989), Plant Cell, 1, 827-836.
Organisms: Triticum aestivum
Natural substrates and products: ATP + [DNA-directed eukaryotic RNA polymerase II subunit IIa] -> ADP + phospho-[DNA-directed RNA polymerase II subunit IIa]
Substrates and products: ATP + casein -> ADP + phosphocasein (phosphorylated at about 30% the rate of RNA-polymerase II subunit); ATP + synthetic peptides -> ADP + ? (bovine serum albumin conjugated to heptapeptide); ATP + [DNA-directed eukaryotic RNA polymerase II subunit IIa] -> ADP + phospho-[DNA-directed RNA polymerase II subunit IIa] (phosphorylates to a lesser extent Thr-residues); ATP + [DNA-directed eukaryotic RNA polymerase II subunit IIa] -> ADP + phospho-[DNA-directed RNA polymerase II subunit IIa] (no substrates are bovine serum albumin and calf thymus histone); ATP + [DNA-directed eukaryotic RNA polymerase II subunit IIa] -> ADP + phospho-[DNA-directed RNA polymerase II subunit IIa] (no substrate is GTP); ATP + [DNA-directed eukaryotic RNA polymerase II subunit IIa] -> ADP + phospho-[DNA-directed RNA polymerase II subunit IIa] (phosphorylates predominantly Ser-residues); ATP + [DNA-directed eukaryotic RNA polymerase II subunit IIa] -> ADP + phospho-[DNA-directed RNA polymerase II subunit IIa] (substrates are RNA-polymerase II subunits of wheat germ, soy bean, pea and human); ATP + [DNA-directed eukaryotic RNA polymerase II subunit IIa] -> ADP + phospho-[DNA-directed RNA polymerase II subunit IIa] (distinct from other protein phosphokinases, transfers about 20 phosphates to the heptapeptide repeats Pro-Thr-Ser-Pro-Ser-Tyr-Ser in C-terminal domain of MW 220000 subunit of RNA-polymerase II); ATP + [DNA-directed eukaryotic RNA polymerase II subunit IIa] -> ADP + phospho-[DNA-directed RNA polymerase II subunit IIa] (no substrates are CTP and UTP)
Cofactors: no activation by spermidine and EGTA
Metals and ions: Mg2+ (requirement); Mg2+ (2-5 mM); Mn2+ (activation); Mn2+ (2-10 mM, can replace Mg2+ to some degree); no activation by Ca2+
Inhibitors (-): Bovine serum albumin conjugated to heptapeptide (with RNA-polymerase II subunit as substrate); heparin; no inhibition by CTP, GTP, UTP, bovine serum albumin alone; no inhibition by EGTA; spermidine (3 mM); Synthetic peptide (multimers of consensus heptapeptide repeat Pro-Thr-Ser-Pro-Ser-Tyr-Ser, with RNA-polymerase II subunit as substrate)
Source tissue: germ
Molecular weight: 200000 Da (gel filtration)
pH optimum: 6-9

Stone, N.; Reinberg, D. Protein kinases from Aspergillus nidulans that phosphorylate the carboxyl-terminal domain of the largest subunit of RNA polymerase II (1992), J. Biol. Chem., 267, 6353-6360.
Organisms: Aspergillus sp.
Substrates and products: ATP + [DNA-directed eukaryotic RNA polymerase II subunit IIa] -> ADP + phospho-[DNA-directed RNA polymerase II subunit IIa]

Morris, D.P.; Lee, J.M.; Sterner, D.E.; Brickey, W.J.; Greenleaf, A.L. Assaying CTD kinases in vitro and phosphorylation-modulated properties of RNA polymerase II in vivo (1997), Methods, 12, 264-275.
Organisms: Saccharomyces cerevisiae
Cloning: expression of the substrate as GST-CTD fusion protein in Escherichia coli

Baskaran, R.; Escobar, S.R.; Wang, J.Y. Nuclear c-Abl is a COOH-terminal repeated domain (CTD)-tyrosine (CTD)-tyrosine kinase-specific for the mammalian RNA polymerase II: possible role in transcription elongation (1999), Cell Growth Differ., 10, 387-396.
Organisms: Mus musculus
Substrates and products: ATP + [DNA-directed eukaryotic RNA polymerase II subunit IIa] -> ADP + phospho-[DNA-directed RNA polymerase II subunit IIa] (no substrates are the RNA polymerases II of Drosophila melanogaster and yeast)
Inhibitors (-): GST-CTD (overexpression of this fragment inhibits tyrosine phosphorylation of RNAP II in vivo)
Localisation: nucleus
Cloning: expression in saos-2 cells

Skaar, D.A.; Greenleaf, A.L. The RNA polymerase II CTD kinase CTDK-I affects pre-mRNA 3' cleavage/polyadenylation through the processing component Pti1p (2002), Mol. Cell, 10, 1429-1439.
Organisms: Saccharomyces cerevisiae
Natural substrates and products: ATP + [DNA-directed eukaryotic RNA polymerase II subunit IIa] -> ADP + phospho-[DNA-directed RNA polymerase II subunit IIa] (CTD kinase I affects pre-mRNA 3' cleavage/polyadenylation through the processing component Pti1p)

Jona, G.; Wittschieben, B.O.; Svejstrup, J.Q.; Gileadi, O. Involvement of yeast carboxy-terminal domain kinase I (CTDK-I) in transcription elongation in vivo (2001), Gene, 267, 31-36.
Organisms: Saccharomyces cerevisiae
Natural substrates and products: ATP + [DNA-directed eukaryotic RNA polymerase II subunit IIa] -> ADP + phospho-[DNA-directed RNA polymerase II subunit IIa] (CTD kinase 1 plays an important role in transcription elongation in vivo, the deletion of one ore more CTK genes is lethal but in combination with the deletion of PPR2 or ELP)

Prelich, G. RNA polymerase II carboxy-terminal domain kinases: emerging clues to their function (2002), Eukaryot. Cell, 1, 153-162.
Organisms: Drosophila sp. (in: flies), Mus musculus, Saccharomyces cerevisiae
Natural substrates and products: ATP + [DNA-directed eukaryotic RNA polymerase II subunit IIa] -> ADP + phospho-[DNA-directed RNA polymerase II subunit IIa] (the CTD is essential for viability, although mutants with deletions that remove approximately half of the repeats are still viable) [Drosophila sp. (in: flies), Mus musculus, Saccharomyces cerevisiae]

Hautbergue, G.; Goguel, V. Activation of the cyclin-dependent kinase CTDK-I requires the heterodimerization of two unstable subunits (2001), J. Biol. Chem., 276, 8005-8013.
Organisms: Saccharomyces cerevisiae
Subunits: three specific subunits: Ctk1 is the catalytic subunit, Ctk2 is a catalytic subunit, Ctk3 is unknown in its function but the physical interaction betwenn Ctk2 and Ctk3 is neccesary for kinase activity and protects both subunits against degradation

Patturajan, M.; Conrad, N.K.; Bregman, D.B.; Corden, J.L. Yeast carboxyl-terminal domain kinase I positively and negatively regulates RNA polymerase II carboxyl-terminal domain phosphorylation (1999), J. Biol. Chem., 274, 27823-27828.
Organisms: Saccharomyces cerevisiae
Natural substrates and products: ATP + [DNA-directed eukaryotic RNA polymerase II subunit IIa] -> ADP + phospho-[DNA-directed RNA polymerase II subunit IIa] (deletion of the kinase subunit Ctk1 results in phosphorylation of serine in position 5 of the CTD repeat during logarithmic growth and eliminates the transient increase in CTD serine 2 phosphorylation during the diauxic shift)

Phatnani, H.P.; Jones, J.C.; Greenleaf, A.L. Expanding the functional repertoire of CTD kinase I and RNA polymerase II: novel phosphoCTD-associating proteins in the yeast proteome (2004), Biochemistry, 43, 15702-15719.
Organisms: Saccharomyces cerevisiae
Natural substrates and products: ATP + [DNA-directed RNA polymerase] -> ADP + phospho-[DNA-directed RNA polymerase] (hyperphosphorylation of the C-terminal repeat domain CTD of the RNA polymerase II large subunit is required for elongation of mRNA, the enzyme is involved in functional organization of transcription and nuclear metabolism)
Substrates and products: ATP + [DNA-directed RNA polymerase] -> ADP + phospho-[DNA-directed RNA polymerase] (CTD kinase 1 hyperphosphorylates the C-terminal repeat domain CTD of the RNA polymerase II large subunit, phosphorylation of CTD leads to interaction/binding of several proteins with nuclear functions in vitro, i.e. phosphoCTD-associating proteins, purification and analysis of PCAPs, e.g. Ess1, Hrr25, Prp40, Ssd1, SSd1, and Set2, overview)
Cofactors: ATP
Localisation: nucleus
Variants: the ctk1DELTA cells are defective in splicing

Medlin, J.E.; Uguen, P.; Taylor, A.; Bentley, D.L.; Murphy, S. The C-terminal domain of pol II and a DRB-sensitive kinase are required for 3' processing of U2 snRNA (2003), EMBO J., 22, 925-934.
Organisms: Homo sapiens
Natural substrates and products: ATP + [DNA-directed RNA polymerase] -> ADP + phospho-[DNA-directed RNA polymerase] (hyperphosphorylation of the C-terminal domain CTD of the RNA polymerase II large subunit is required for transcription and 3' processing of snRNA, e.g. U1 and U2, recognition of the 3' box by the phosphorylated CTD, CTD kinase activity is not required for beta-actin expression, overview)
Substrates and products: ATP + [DNA-directed RNA polymerase] -> ADP + phospho-[DNA-directed RNA polymerase] (hyperphosphorylation of the C-terminal domain CTD of the RNA polymerase II large subunit)
Cofactors: ATP
Inhibitors (-): 1-(5-isoquinolinesulfonyl)-2-methylpiperazine (i.e. H7, CTD kinase inhibitor); 5,6-dichloro-1-beta-D-ribofuranosylbenzimidazole (inhibits the CTD kinase); 8-(methylthio)-4,5-dihydrothieno[3',4':5,6]benzoisoxazole-6-carboamide (KM05283, CTD kinase inhibitor); no inhibition by cycloheximide, inhibition of the CTD kinase in vivo affects the 3' processing of snRNA, but only slightly the initiation and elongation of transcription of U2 genes, overview
Localisation: nucleus

Kim, M.; Ahn, S.H.; Krogan, N.J.; Greenblatt, J.F.; Buratowski, S. Transitions in RNA polymerase II elongation complexes at the 3' ends of genes (2004), EMBO J., 23, 354-364.
Organisms: Saccharomyces cerevisiae
Natural substrates and products: ATP + [DNA-directed RNA polymerase] -> ADP + phospho-[DNA-directed RNA polymerase] (the enzyme is involved, together with several factors, in regulation of RNA elongation, transition at the 3' end, and polyadenylation, the enzyme is responsible for crosslinking of polyadenylation factors, overview)
Substrates and products: ATP + [DNA-directed RNA polymerase] -> ADP + phospho-[DNA-directed RNA polymerase] (Ctk1 kinase phosphorylates the C-terminal CTD domain of the RNA polymerase II large subunit, primarily at Ser2 and Ser5)
Cofactors: ATP
Inhibitors (-): transcription through the polyadenylation site leads to a reduction in the levels of Ctk1 kinase protein and activity
Localisation: nucleus

Palancade, B.; Bensaude, O. Investigating RNA polymerase II carboxyl-terminal domain (CTD) phosphorylation (2003), Eur. J. Biochem., 270, 3859-3870.
Organisms: Drosophila melanogaster, Homo sapiens, Saccharomyces cerevisiae, Schizosaccharomyces pombe
Natural substrates and products: ATP + [DNA-directed RNA polymerase] -> ADP + phospho-[DNA-directed RNA polymerase] (CTD phosphorylation and transcription cycle overview) [Drosophila melanogaster]; ATP + [DNA-directed RNA polymerase] -> ADP + phospho-[DNA-directed RNA polymerase] (CTD phosphorylation facilitates pre-mRNA processing, CTD phosphorylation and transcription cycle overview) [Saccharomyces cerevisiae, Schizosaccharomyces pombe]; ATP + [DNA-directed RNA polymerase] -> ADP + phospho-[DNA-directed RNA polymerase] (the CTD of the RNA polymerase II is the target for numerous enzymes, including cell cycle-dependent kinases and phosphatases, thus phosphorylation of the CTD becomes a key event during mRNA metabolism and physiological regulation of transcription, and is affected by cell stress or embryonic development, CTD phosphorylation and transcription cycle overview) [Homo sapiens]; phosphorylation of CTD is required to disrupt the interactions between unphosphorylated CTD and the mediator complex to form a holoenzyme of RNA polymerase II or with transcription factors to form a preinitiation complex of transcription, disruption of the interactions at elongation of transcription are required to assist the recruitment of pre-mRNA modification enzymes [Homo sapiens]
Substrates and products: ATP + [DNA-directed RNA polymerase] -> ADP + phospho-[DNA-directed RNA polymerase] (the enzyme phosphorylates the C-terminal CTD domain of the RNA polymerase II large subunit, the CTD phosphorylation pattern is precisely modified as RNA polymerase II progresses along the genes and is involved in sequential recruitment of RNA processing factors, multiple phosphorylation sites and epitopes, e.g. at Ser2 and Ser5, overview) [Homo sapiens]; ATP + [DNA-directed RNA polymerase] -> ADP + phospho-[DNA-directed RNA polymerase] (the enzyme phosphorylates the C-terminal CTD domain of the RNA polymerase II large subunit, the CTD phosphorylation pattern is precisely modified as RNA polymerase II progresses along the genes and is involved in sequential recruitment of RNA processing factors, multiple phosphorylation sites and epitopes, e.g. at Ser5, overview) [Saccharomyces cerevisiae]; ATP + [DNA-directed RNA polymerase] -> ADP + phospho-[DNA-directed RNA polymerase] (the enzyme phosphorylates the C-terminal CTD domain of the RNA polymerase II large subunit, the CTD phosphorylation pattern is precisely modified as RNA polymerase II progresses along the genes and is involved in sequential recruitment of RNA processing factors, multiple phosphorylation sites and epitopes, overview) [Drosophila melanogaster, Schizosaccharomyces pombe]; cyclin-dependent kinase Cdk1, Cdk7, and Cdk9, EC 2.7.11.22, and by MAPK, EC 2.7.11.24, phosphorylating specific serine residues [Homo sapiens]; the reaction is also in vitro performed by cyclin-dependent kinase Ctk1, and Bur1, EC 2.7.11.22, phosphorylating specific serine residues [Saccharomyces cerevisiae]
Cofactors: ATP [Drosophila melanogaster, Homo sapiens, Saccharomyces cerevisiae, Schizosaccharomyces pombe]
Localisation: nucleus [Drosophila melanogaster, Homo sapiens, Saccharomyces cerevisiae, Schizosaccharomyces pombe]

Xiao, T.; Hall, H.; Kizer, K.O.; Shibata, Y.; Hall, M.C.; Borchers, C.H.; Strahl, B.D. Phosphorylation of RNA polymerase II CTD regulates H3 methylation in yeast (2003), Genes Dev., 17, 654-663.
Organisms: Saccharomyces cerevisiae, Saccharomyces cerevisiae AS4
Natural substrates and products: ATP + [DNA-directed RNA polymerase] -> ADP + phospho-[DNA-directed RNA polymerase] (hyperphosphorylation of the C-terminal domain CTD of the RNA polymerase II large subunit by Ctk1 is essentially required for methylation of histone H3 Lys36 in transcription elongation in volving association of Set2 to the hyperphosphorylated RNA polymerase II, overview) [Saccharomyces cerevisiae, Saccharomyces cerevisiae AS4]
Substrates and products: ATP + [DNA-directed RNA polymerase] -> ADP + phospho-[DNA-directed RNA polymerase] (hyperphosphorylation of the C-terminal domain CTD of the RNA polymerase II large subunit) [Saccharomyces cerevisiae, Saccharomyces cerevisiae AS4]
Cofactors: ATP [Saccharomyces cerevisiae]
Localisation: nucleus [Saccharomyces cerevisiae]
Variants: construction of an enzyme-deficient ctk1DELTA mutant strain which shows selective abolishment of histone H3 Lys36 methylation [Saccharomyces cerevisiae]
Cloning: expression of plasmid-encoded Ctk1 in enzyme-deficient ctk1DELTA mutant strain [Saccharomyces cerevisiae]

Wilcox, C.B.; Rossettini, A.; Hanes, S.D. Genetic interactions with C-terminal domain (CTD) kinases and the CTD of RNA Pol II suggest a role for ESS1 in transcription initiation and elongation in Saccharomyces cerevisiae (2004), Genetics, 167, 93-105.
Organisms: Saccharomyces cerevisiae
Natural substrates and products: ATP + [DNA-directed RNA polymerase] -> ADP + phospho-[DNA-directed RNA polymerase] (the CTD kinases Ctk1, Bur1, Kin28, and Srb10 are involved in preinitiation of transcription and elongation); CTD kinase function is opposed by Ess1, an essential prolyl isomerase binding to the C-terminal domain of the RNA polymerase, Ess1 interacts with CTD kinases, especially with Ctk1 and Srb10, the kinase and Ess1 compete for Ser5 of RNA polymerase II
Substrates and products: ATP + [DNA-directed RNA polymerase] -> ADP + phospho-[DNA-directed RNA polymerase] (the enzyme phosphorylates the C-terminal CTD domain of the RNA polymerase II large subunit)
Cofactors: ATP
Localisation: nucleus
Variants: D324N (inactive Ctk1 mutant); construction of several enzyme-deficient disruption mutant strains, overview, CTK1 can rescue the growth defects of an Ess1-deficient mutant at low concentration, but enhances the defects if overexpressed
Cloning: analysis of genetic interaction between ESS1 and CTD kinase genes, overexpression of wild-type and mutant CTD kinases Ctk1, Bur1, Kin28, and Srb10 in wild-type or mutant yeast strains, the latter being deficient in enzyme activity or in Ess1, overview

Jones, J.C.; Phatnani, H.P.; Haystead, T.A.; MacDonald, J.A.; Alam, S.M.; Greenleaf, A.L. C-terminal repeat domain kinase I phosphorylates Ser2 and Ser5 of RNA polymerase II C-terminal domain repeats (2004), J. Biol. Chem., 279, 24957-24964.
Organisms: Saccharomyces cerevisiae
Natural substrates and products: ATP + [DNA-directed RNA polymerase] -> ADP + phospho-[DNA-directed RNA polymerase]
Substrates and products: ATP + [DNA-directed RNA polymerase] -> ADP + phospho-[DNA-directed RNA polymerase] (recombinant GST-tagged protein substrate or synthetic GST-tagged peptide substrate derived from RNA polymerase II, CTD kinase 1 hyperphosphorylates the C-terminal repeat domain CTD of the RNA polymerase II large subunit at Ser2 and/or Ser5, determination of phosphorylation sites, already phosphorylated substrates are more efficient substrates for CTD kinase I)
Cofactors: ATP
Metals and ions: Mg2+
KM: kinetics
Localisation: nucleus
pH optimum: 7.6 (assay at)
Temperature optimum: 30 °C (assay at)
Purification: native CTDK-I

Kong, S.E.; Kobor, M.S.; Krogan, N.J.; Somesh, B.P.; Sogaard, T.M.; Greenblatt, J.F.; Svejstrup, J.Q. Interaction of Fcp1 phosphatase with elongating RNA polymerase II holoenzyme, enzymatic mechanism of action, and genetic interaction with elongator (2005), J. Biol. Chem., 280, 4299-4306.
Organisms: Saccharomyces cerevisiae
Natural substrates and products: ATP + [DNA-directed RNA polymerase]; comment, then products: the enzyme preferentially phosphorylates RNA poylmerase II bound in a native ternary complex in opposite to the Fcp1 phosphatase preferably dephosphorylating free RNA poylmerase II, after complex disruption, at Ser5, not Ser2, of the CTD, the TFIIH TD kinase is involved in RNA poylmerase II activity regulation, mechanism, overview ADP + phospho-[DNA-directed RNA polymerase]
Substrates and products: ATP + [DNA-directed RNA polymerase] the enzyme preferentially phosphorylates RNA poylmerase II bound in a native ternary complex in opposite to the Fcp1 phosphatase preferably dephosphorylating free RNA poylmerase II, after complex disruption, at Ser5, not Ser2, of the CTD, the TFIIH TD kinase is involved in RNA poylmerase II activity regulation, mechanism, overview; products: ADP + phospho-[DNA-directed RNA polymerase]; ATP + [DNA-directed RNA polymerase] phosphorylation of the C-terminal domain CTD of the RNA polymerase II large subunit at Ser2 and Ser5; products: ADP + phospho-[DNA-directed RNA polymerase]
Cofactors: ATP
Metals and ions: Mg2+
Localisation: nucleus
Temperature optimum: 30 assay at
Organism: several strains congenic with strain W303
pH Optimum: 7.5 assay at

Enzyme: EC 2.7.11.23: [RNA-polymerase]-subunit kinase.
Cisek 1991, Protein: baker's yeast [Saccharomyces cerevisiae]
Lee 1989, Protein: Kc [Drosophila sp. (in: flies), Drosophila sp. (in: flies) Kc]; baker's yeast [Saccharomyces cerevisiae]
Phatnani 2004, Protein: gene ctk1
Phatnani 2004, Names used: CTD kinase I; Ctdk-1
Medlin 2003, Names used: CTD kinase
Kim 2004, Names used: Ctk1 kinase
Palancade 2003, Names used: Cdk1 [Homo sapiens]; cdk7 [Homo sapiens]; CDK9 [Homo sapiens]; CTD kinase [Drosophila melanogaster, Homo sapiens, Saccharomyces cerevisiae, Schizosaccharomyces pombe]; MAPK [Homo sapiens]; see also EC 2.7.11.22 and EC 2.7.11.24 [Homo sapiens]
Xiao 2003, Names used: CTD kinase [Saccharomyces cerevisiae]; Ctk1 [Saccharomyces cerevisiae]; RNA pol II C-terminal domain kinase [Saccharomyces cerevisiae]
Wilcox 2004, Names used: Bur1; C-terminal domain kinase; CTD kinase; Ctk1; Kin28; Srb10
Jones 2004, Protein: gene ctk1
Jones 2004, Names used: C-terminal repeat domain kinase I; CTDK-I
Kong 2005, Names used: TFIIH CTD kinase